Reaction catalysed:
- RH + ROOH = ROH + ROH
Cofactors recorded on its proteins: heme b (13), Ca(2+) (13)

Swiss-Prot proteins (13 in 8 organisms):
- Arabidopsis thaliana (Mouse-ear cress): PXG1 (O81270), PXG2 (Q9FLN9), PXG3 (O22788), PXG4 (Q9CAB7), PXG5 (Q9CAB8), PXG7 (B3H7A9)
- Avena sativa (Oat): G1JSL4
- Lilium longiflorum (Trumpet lily): A8B479
- Oryza sativa subsp. indica (Rice): PXG (A2XVG1)
- Oryza sativa subsp. japonica (Rice): PXG (Q7FAX1)
- Pinus elliottii (Slash pine): A0A1I9R3Y5
- Pinus massoniana (Chinese red pine): A0A060LAL9
- Sesamum indicum (Oriental sesame) (Sesamum orientale): SOP1 (Q9SQ57)

This is EC 1.11.2.3, plant seed peroxygenase.
Other names: plant peroxygenase; soybean peroxygenase
Class: Oxidoreductases (EC 1.-.-.-) > Acting on a peroxide as acceptor (EC 1.11.-.-) > With H2O2 as acceptor, one oxygen atom of which is incorporated into the product (EC 1.11.2.-)
Comments:
- A heme protein with calcium binding motif (caleosin-type).
- Enzymes of this type include membrane-bound proteins found in seeds of different plants.
- They catalyze the direct transfer of one oxygen atom from an organic hydroperoxide, which is reduced into its corresponding alcohol to a substrate which will be oxidized.
- Reactions catalyzed include hydroxylation, epoxidation and sulfoxidation.
- Preferred substrate and cosubstrate are unsaturated fatty acids and fatty acid hydroperoxides, respectively.
- Plant seed peroxygenase is involved in the synthesis of cutin.
